Glycine, serine and threonine metabolism in Clostridium ljungdahlii DSM 13528
Subsystem of iHN637, a genome-scale metabolic model of Clostridium ljungdahlii DSM 13528. It holds 8 reactions and 12 genes.

- L-Serine → Ammonium + Pyruvate in the cytosol. L-serine deaminase (EC 4.3.1.15, 4.3.1.19, 4.3.1.17), encoded by CLJU_RS07395 or (CLJU_RS16390 and CLJU_RS16395).
- H2O + O-Phospho-L-homoserine → Phosphate + L-Threonine in the cytosol. Threonine synthase (EC 4.2.3.1), encoded by CLJU_RS16355 or CLJU_RS19875.
- L-Threonine → 2-Oxobutanoate + Ammonium in the cytosol. L-threonine deaminase (EC 4.3.1.19), encoded by CLJU_RS07395.
- L-Threonine ⇌ Acetaldehyde + Glycine in the cytosol. Threonine aldolase (EC 4.1.2.5, 4.1.2.48), encoded by CLJU_RS12895.
- Glycine + H+ + Lipoylprotein → S Aminomethyldihydrolipoylprotein + CO2 in the cytosol. Glycine-cleavage complex (EC 1.4.4.2), encoded by (CLJU_RS11890 or CLJU_RS18485) and (CLJU_RS11880 and CLJU_RS11885) and CLJU_RS18515.
- S Aminomethyldihydrolipoylprotein + 5,6,7,8-Tetrahydrofolate → Dihydrolipolprotein + 5,10-Methylenetetrahydrofolate + Ammonium in the cytosol. Glycine cleavage complex (EC 2.1.2.10), encoded by CLJU_RS11895.
- Dihydrolipolprotein + NAD+ → H+ + Lipoylprotein + NADH in the cytosol. Glycine-cleavage complex (EC 1.8.1.4), encoded by (CLJU_RS11890 or CLJU_RS18485) and (CLJU_RS11880 and CLJU_RS11885) and CLJU_RS18515.
- Glycine + NAD+ + 5,6,7,8-Tetrahydrofolate → CO2 + 5,10-Methylenetetrahydrofolate + NADH + Ammonium in the cytosol. Glycine Cleavage System (EC 1.4.4.2, 1.8.1.4, 2.1.2.10), encoded by (CLJU_RS11890 or CLJU_RS18485) and (CLJU_RS11880 and CLJU_RS11885) and CLJU_RS11895 and CLJU_RS18515.

Genes: CLJU_RS11895, CLJU_RS11890, CLJU_RS18485, CLJU_RS11880, CLJU_RS11885, CLJU_RS18515, CLJU_RS07395, CLJU_RS16390, CLJU_RS16395, CLJU_RS12895, CLJU_RS16355, CLJU_RS19875